Reaction catalysed:
- [protein]-peptidylproline (omega=180) = [protein]-peptidylproline (omega=0)
Rhea reactions: [protein]-peptidylproline (omega=180) = [protein]-peptidylproline (omega=0) (RHEA:16237)
Cofactors recorded on its proteins: Ca(2+) (3), Mg(2+) (1)
Pathways recorded on its proteins:
- Protein modification; protein ubiquitination (11)

Swiss-Prot proteins (1508 in 848 organisms):
- Acetivibrio thermocellus (strain ATCC 27405 / DSM 1237 / JCM 9322 / NBRC 103400 / NCIMB 10682 / NRRL B-4536 / VPI 7372) (Clostridium thermocellum): tig (A3DJ09)
- Acidiphilium cryptum (strain JF-5): tig (A5FX03)
- Acidothermus cellulolyticus (strain ATCC 43068 / DSM 8971 / 11B): tig (A0LSU9)
- Acidovorax ebreus (strain TPSY) (Diaphorobacter sp. (strain TPSY)): tig (B9MG13)
- Acidovorax sp. (strain JS42): tig (A1W5B5)
- Acinetobacter baumannii (strain AB0057): tig (B7I4X8)
- Acinetobacter baumannii (strain AB307-0294): tig (B7H094)
- Acinetobacter baumannii (strain ACICU): tig (B2I3C0)
- Acinetobacter baumannii (strain ATCC 17978 / DSM 105126 / CIP 53.77 / LMG 1025 / NCDC KC755 / 5377): tig (A3M1Y6)
- Acinetobacter baumannii (strain AYE): tig (B0V4R6)
- Acinetobacter baumannii (strain SDF): tig (B0VKU6)
- Acinetobacter baylyi (strain ATCC 33305 / BD413 / ADP1): rotA (P42693), tig (Q6FEP9)
- Actinobacillus pleuropneumoniae serotype 3 (strain JL03): tig (B0BRA0)
- Actinobacillus pleuropneumoniae serotype 5b (strain L20): tig (A3N2F5)
- Actinobacillus pleuropneumoniae serotype 7 (strain AP76): tig (B3GYI8)
- Actinobacillus succinogenes (strain ATCC 55618 / DSM 22257 / CCUG 43843 / 130Z): tig (A6VME0)
- Aeromonas hydrophila: fkpA (O08437), slyD (O07046)
- Aeromonas hydrophila subsp. hydrophila (strain ATCC 7966 / DSM 30187 / BCRC 13018 / CCUG 14551 / JCM 1027 / KCTC 2358 / NCIMB 9240 / NCTC 8049): tig (A0KJU0)
- Aeromonas salmonicida (strain A449): tig (A4SM41)
- Afipia carboxidovorans (strain ATCC 49405 / DSM 1227 / KCTC 32145 / OM5) (Oligotropha carboxidovorans): tig (B6JGU6)
- Agathobacter rectalis (strain ATCC 33656 / DSM 3377 / JCM 17463 / KCTC 5835 / VPI 0990) (Eubacterium rectale): tig (C4ZGF3)
- Agrobacterium fabrum (strain C58 / ATCC 33970) (Agrobacterium tumefaciens (strain C58)): tig (Q8UEU0)
- Akkermansia muciniphila (strain ATCC BAA-835 / DSM 22959 / JCM 33894 / BCRC 81048 / CCUG 64013 / CIP 107961 / Muc): tig (B2UQZ3)
- Albidiferax ferrireducens (strain ATCC BAA-621 / DSM 15236 / T118) (Rhodoferax ferrireducens): surA (Q223E5), tig (Q21Y68)
- Alcanivorax borkumensis (strain ATCC 700651 / DSM 11573 / NCIMB 13689 / SK2): surA (Q0VMV4), tig (Q0VQ91)
- Aliarcobacter butzleri (strain RM4018) (Arcobacter butzleri): tig (A8EVH6)
- Aliivibrio fischeri (strain ATCC 700601 / ES114) (Vibrio fischeri): surA (Q5E863), tig (Q5E6Q6)
- Aliivibrio fischeri (strain MJ11) (Vibrio fischeri): tig (B5FBZ7)
- Aliivibrio salmonicida (strain LFI1238) (Vibrio salmonicida (strain LFI1238)): tig (B6EHK2)
- Alkalilimnicola ehrlichii (strain ATCC BAA-1101 / DSM 17681 / MLHE-1): surA (Q0AC82), tig (Q0A6A6)
- Alkaliphilus metalliredigens (strain QYMF): tig (A6TM60)
- Alkaliphilus oremlandii (strain OhILAs) (Clostridium oremlandii (strain OhILAs)): tig (A8MIS9)
- Allium cepa (Onion): CYP (P34887)
- Amanita muscaria (Fly agaric) (Agaricus muscarius): Cyp40 (Q5U8Z7)
- Anaeromyxobacter dehalogenans (strain 2CP-C): tig (Q2IEW0)
- Anaeromyxobacter sp. (strain Fw109-5): tig (A7HFW0)
- Anaplasma marginale (strain St. Maries): tig (Q5PBD1)
- Anaplasma phagocytophilum (strain HZ): tig (Q2GJB3)
- Anoxybacillus flavithermus (strain DSM 21510 / WK1): tig (B7GH24)
- Aotus nancymaae (Ma's night monkey): FKBP5 (Q9XT11)
- Aotus trivirgatus (Three-striped night monkey) (Douroucouli): PPIA (Q6DTV9)
- Aquifex aeolicus (strain VF5): tig (O67358)
- Arabidopsis thaliana (Mouse-ear cress): CYP18-1 (Q9LPC7), CYP18-2 (Q9SIH1), CYP18-3 (P34790), CYP18-4 (Q42406), CYP19-1 (Q38900), CYP19-2 (Q9SKQ0), CYP19-3 (Q38867), CYP19-4 (Q8LDP4), CYP20-1 (Q9SP02), CYP20-3 (P34791), CYP21-1 (O49605), CYP21-2 (Q8L8W5), CYP21-3 (Q94A16), CYP21-4 (Q9C835), CYP26-1 (Q9LIK6), CYP26-2 (F4HTT6), CYP28 (O65220), CYP57 (Q6Q152), CYP71 (Q8W4D0), CYP22 (Q9ZVJ4), CYP23 (Q8LDR3), CYP37 (P82869), CYP38 (Q9SSA5), CYP40 (Q9C566), CYP59 (Q6Q151), CYP63 (Q9LY75), CYP95 (Q8RWY7), FKBP15-1 (Q38935), FKBP15-2 (Q38936), FKBP15-3 (Q9FLB3), FKBP16-1 (Q944B0), FKBP16-3 (O22870), FKBP16-4 (Q9SR70), FKBP17-1 (O81864), FKBP17-2 (Q9LDY5), FKBP17-3 (Q8LB65), FKBP20-1 (Q9M2S7), FKBP20-2 (Q0WRJ7), FKBP12 (Q8LGG0), FKBP13 (Q9SCY2), FKBP18 (Q9LM71), FKBP19 (Q9LYR5), FKBP42 (Q9LDC0), FKBP43 (F4J9Q6), FKBP53 (Q93ZG9), FKBP62 (Q38931), FKBP65 (Q9FJL3), PAS1 (Q7DMA9), PIN1 (Q9SL42), PNSL4 (Q9SCY3), PNSL5 (Q9ASS6), CYP65 (Q9FJX0), TIG (Q8S9L5)
- Aromatoleum aromaticum (strain DSM 19018 / LMG 30748 / EbN1) (Azoarcus sp. (strain EbN1)): surA (Q5P7I9), tig (Q5P162)
- Arthrobacter sp. (strain FB24): tig (A0JXL5)
- Aspergillus fumigatus (strain ATCC MYA-4609 / CBS 101355 / FGSC A1100 / Af293) (Neosartorya fumigata): cwc27 (Q4WE62), fpr1A (Q4WLV6), fpr1B (Q4W9R2), fpr2 (Q4WHX4), fpr4 (Q4WMV5), pin4 (Q4WJM6), cpr2 (Q4WP12), cpr6 (Q4WIF3), cyp3 (Q4WCM6), cyp1 (Q4WCR3), cyp8 (Q4WVU5), cyp10 (Q4WMB6), cyp6 (Q4WAQ9), rrd1 (Q4WMU5), rrd2 (Q4WSA8)
- Aspergillus nidulans (strain FGSC A4 / ATCC 38163 / CBS 112.46 / NRRL 194 / M139) (Emericella nidulans): cwc27 (Q5AUG9), fprA (Q6KBA8), FKBP3 (P0CY37), fkbB (Q5ATN7), fpr4 (P0C1B0), pin4 (Q5B5W1), cpr2 (Q5B4R3), cpr6 (Q5B4E7), cyp3 (Q5AQL0), cyp1 (Q5ASQ0), cyp8 (Q5AXT6), cyp10 (Q5BAH7), cyp6 (Q5ARI5), rrd1 (Q5B6C5), rrd2 (P0C153)
- Aspergillus niger: cypB (Q8X166), cypC (Q8X191)
- Aspergillus oryzae (strain ATCC 42149 / RIB 40) (Yellow koji mold): fpr2 (Q2UPT7), fpr4 (Q2UN37), fpr1 (Q2U316), cpr2 (Q2UGK2), cpr6 (Q2U0E0), cyp3 (Q2TZ33), cyp1 (Q2U6U0), cyp8 (Q2U5W8), cyp6 (Q2U256), rrd1 (Q2UN27), rrd2 (Q2UCL6)
- Aster yellows witches'-broom phytoplasma (strain AYWB): tig (Q2NJE2)
- Azoarcus olearius: tig (A1K784)
- Azorhizobium caulinodans (strain ATCC 43989 / DSM 5975 / JCM 20966 / LMG 6465 / NBRC 14845 / NCIMB 13405 / ORS 571): tig (A8HYF0)
- Azospirillum brasilense: tig (Q9X6W7)
- Azotobacter chroococcum mcd 1: nifM (P23119)
- Azotobacter vinelandii: nifM (P14890)
- Azotobacter vinelandii (strain DJ / ATCC BAA-1303): tig (C1DHE8)
- Bacillus anthracis: prsA1 (Q81U45), prsA2 (Q81TU1), prsA3 (Q81QT1), tig (Q81LB8)
- Bacillus anthracis (strain A0248): tig (C3P9F8)
- Bacillus anthracis (strain CDC 684 / NRRL 3495): tig (C3L705)
- Bacillus cereus (strain 03BB102): tig (C1ETR9)
- Bacillus cereus (strain AH187): tig (B7HQN3)
- Bacillus cereus (strain AH820): tig (B7JQ66)
- Bacillus cereus (strain ATCC 10987 / NRS 248): tig (Q72ZV3)
- Bacillus cereus (strain ATCC 14579 / DSM 31 / CCUG 7414 / JCM 2152 / NBRC 15305 / NCIMB 9373 / NCTC 2599 / NRRL B-3711): prsA1 (Q81GY5), prsA2 (Q81GN0), prsA3 (Q81DT1), prsA4 (Q81CB1), tig (Q812Q9)
- Bacillus cereus (strain B4264): tig (B7HEA5)
- Bacillus cereus (strain G9842): tig (B7IIY4)
- Bacillus cereus (strain Q1): tig (B9IZ48)
- Bacillus cereus (strain ZK / E33L): tig (Q633X1)
- Bacillus cytotoxicus (strain DSM 22905 / CIP 110041 / 391-98 / NVH 391-98): tig (A7GTF2)
- Bacillus licheniformis (strain ATCC 14580 / DSM 13 / JCM 2505 / CCUG 7422 / NBRC 12200 / NCIMB 9375 / NCTC 10341 / NRRL NRS-1264 / Gibson 46): tig (Q65GJ3)
- Bacillus mycoides (strain KBAB4) (Bacillus weihenstephanensis): tig (A9VIU7)
- Bacillus pumilus (strain SAFR-032): tig (A8FFW0)
- Bacillus subtilis (strain 168): ppiB (P35137), prsA (P24327), tig (P80698), yacD (P37566)
- Bacillus thuringiensis (strain Al Hakam): tig (A0RJ90)
- Bacillus thuringiensis subsp. konkukian (strain 97-27): tig (Q6HD53)
- Bacillus velezensis (strain DSM 23117 / BGSC 10A6 / LMG 26770 / FZB42) (Bacillus amyloliquefaciens subsp. plantarum): tig (A7Z7B3)
- Bacteroides thetaiotaomicron (strain ATCC 29148 / DSM 2079 / JCM 5827 / CCUG 10774 / NCTC 10582 / VPI-5482 / E50): bamJ (Q8A1P7)
- Bartonella bacilliformis (strain ATCC 35685 / KC583 / Herrer 020/F12,63): tig (A1USB3)
- Bartonella henselae (strain ATCC 49882 / DSM 28221 / CCUG 30454 / Houston 1) (Rochalimaea henselae): tig (Q6G3Y8)
- Bartonella quintana (strain Toulouse) (Rochalimaea quintana): tig (Q6FZK6)
- Bartonella tribocorum (strain DSM 28219 / CCUG 45778 / CIP 105476 / IBS 506): tig (A9ISC1)
- Baumannia cicadellinicola subsp. Homalodisca coagulata: surA (Q1LSS0), tig (Q1LTJ8)
- Bdellovibrio bacteriovorus (strain ATCC 15356 / DSM 50701 / NCIMB 9529 / HD100): tig (Q6MH01)
- Beijerinckia indica subsp. indica (strain ATCC 9039 / DSM 1715 / NCIMB 8712): tig (B2IGP4)
- Betula pendula (European white birch) (Betula verrucosa): P81531
- Beutenbergia cavernae (strain ATCC BAA-8 / DSM 12333 / CCUG 43141 / JCM 11478 / NBRC 16432 / NCIMB 13614 / HKI 0122): tig (C5BXG1)
- Bifidobacterium adolescentis (strain ATCC 15703 / DSM 20083 / NCTC 11814 / E194a): tig (A1A236)
- Bifidobacterium animalis subsp. lactis (strain AD011): tig (B8DTD1)
- Bifidobacterium longum (strain DJO10A): tig (B3DSL6)
- Bifidobacterium longum (strain NCC 2705): tig (Q8G5Q7)
- Bifidobacterium longum subsp. infantis (strain ATCC 15697 / DSM 20088 / JCM 1222 / NCTC 11817 / S12): tig (B7GSV7)
- Blattella germanica (German cockroach) (Blatta germanica): CYPA (P54985)
- Blochmanniella pennsylvanica (strain BPEN): surA (Q493R5)
- Bordetella avium (strain 197N): surA (Q2KXA6), tig (Q2L258)
- Bordetella bronchiseptica (strain ATCC BAA-588 / NCTC 13252 / RB50) (Alcaligenes bronchisepticus): BB3803 (Q7WCX5), surA (Q7WG19), tig (Q7WK84)
- Bordetella parapertussis (strain 12822 / ATCC BAA-587 / NCTC 13253): BPP3352 (Q7W5E0), surA (Q7W4J5), tig (Q7W8X3)
- Bordetella pertussis (strain Tohama I / ATCC BAA-589 / NCTC 13251): BP3561 (P40415), surA (Q7VU12), tig (Q7VXI8)
- Bordetella petrii (strain ATCC BAA-461 / DSM 12804 / CCUG 43448 / CIP 107267 / Se-1111R): tig (A9IR57)
- Borrelia duttonii (strain Ly): tig (B5RMG0)
- Borrelia garinii subsp. bavariensis (strain ATCC BAA-2496 / DSM 23469 / PBi) (Borreliella bavariensis): tig (Q660R3)
- Borrelia hermsii (strain HS1 / DAH): tig (B2S0V7)
- Borrelia recurrentis (strain A1): tig (B5RPV6)
- Borrelia turicatae (strain 91E135): tig (A1R039)
- Borreliella afzelii (strain PKo) (Borrelia afzelii): tig (Q0SMP7)
- Borreliella burgdorferi (strain ATCC 35210 / DSM 4680 / CIP 102532 / B31) (Borrelia burgdorferi): tig (O51555)
- Bos taurus (Bovine): FKBP10 (Q2HJ89), FKBP11 (Q2YDL5), FKBP1A (P18203), FKBP1B (P68107), FKBP2 (Q32PA9), FKBP3 (P26884), FKBP4 (Q9TRY0), FKBP9 (Q2KJC8), PIN1 (Q5BIN5), PIN4 (A6QPY8), PPIA (P62935), PPIB (P80311), PPIC (Q08E11), PPID (P26882), PPIE (A4FV72), PPIF (P30404), PPIH (Q0P5D0), PPIL1 (Q5E992), PPWD1 (Q29RZ2), PTPA (Q2KJ44)
- Bradyrhizobium diazoefficiens (strain JCM 10833 / BCRC 13528 / IAM 13628 / NBRC 14792 / USDA 110): tig (Q89KG0)
- Bradyrhizobium sp. (strain BTAi1 / ATCC BAA-1182): tig (A5EKB0)
- Bradyrhizobium sp. (strain ORS 278): tig (A4YVM6)
- Brassica napus (Rape): CYP (P24525)
- Brevibacillus brevis (strain 47 / JCM 6285 / NBRC 100599): tig (C0ZAG1)
- Brucella abortus (strain 2308): ppi (Q2YPY5), tig (Q2YNL3)
- Brucella abortus (strain S19): tig (B2S5D1)
- Brucella abortus biovar 1 (strain 9-941): ppi (Q57D43), tig (Q57DK9)
- Brucella anthropi (strain ATCC 49188 / DSM 6882 / CCUG 24695 / JCM 21032 / LMG 3331 / NBRC 15819 / NCTC 12168 / Alc 37) (Ochrobactrum anthropi): tig (A6X192)
- Brucella melitensis biotype 1 (strain ATCC 23456 / CCUG 17765 / NCTC 10094 / 16M): ppi (Q8YHB5), tig (Q8YGT8)
- Brucella ovis (strain ATCC 25840 / 63/290 / NCTC 10512): tig (A5VQ80)
- Brucella suis biovar 1 (strain 1330): ppi (Q8G0J9), tig (Q8G129)
- Brugia malayi (Filarial nematode worm): CYP-1 (Q27450)
- Buchnera aphidicola subsp. Acyrthosiphon pisum (strain 5A): tig (B8D9Q1)
- Buchnera aphidicola subsp. Acyrthosiphon pisum (strain APS) (Acyrthosiphon pisum symbiotic bacterium): fkpA (P57599), surA (P57240), tig (P57546)
- Buchnera aphidicola subsp. Acyrthosiphon pisum (strain Tuc7): tig (B8D803)
- Buchnera aphidicola subsp. Baizongia pistaciae (strain Bp): fkpA (Q89A61)
- Buchnera aphidicola subsp. Schizaphis graminum (strain Sg): fkpA (Q8K943), surA (Q8KA01), tig (Q8K991)
- Burkholderia ambifaria (strain ATCC BAA-244 / DSM 16087 / CCUG 44356 / LMG 19182 / AMMD) (Burkholderia cepacia (strain AMMD)): tig (Q0BEF5)
- Burkholderia ambifaria (strain MC40-6): tig (B1YRZ6)
- Burkholderia cenocepacia (strain ATCC BAA-245 / DSM 16553 / LMG 16656 / NCTC 13227 / J2315 / CF5610) (Burkholderia cepacia (strain J2315)): tig (B4EBM4)
- Burkholderia cenocepacia (strain HI2424): tig (A0K848)
- Burkholderia lata (strain ATCC 17760 / DSM 23089 / LMG 22485 / NCIMB 9086 / R18194 / 383): surA (Q39D35), tig (Q39FE7)
- Burkholderia mallei (strain ATCC 23344): surA (Q62MM4), tig (Q62JK6)
- Burkholderia mallei (strain NCTC 10229): tig (A2SBG2)
- Burkholderia mallei (strain NCTC 10247): tig (A3MKJ9)
- Burkholderia mallei (strain SAVP1): tig (A1V4X2)
- Burkholderia multivorans (strain ATCC 17616 / 249): tig (A9AJQ9)
- Burkholderia orbicola (strain AU 1054): surA (Q1BTQ6), tig (Q1BH86)
- Burkholderia orbicola (strain MC0-3): tig (B1JTV1)
- Burkholderia pseudomallei (strain 1106a): tig (A3NWA7)
- Burkholderia pseudomallei (strain 1710b): surA (Q3JVW8), tig (Q3JRC7)
- Burkholderia pseudomallei (strain 668): tig (A3NAI6)
- Burkholderia pseudomallei (strain K96243): surA (Q63X78), tig (Q63V42)
- Burkholderia thailandensis (strain ATCC 700388 / DSM 13276 / CCUG 48851 / CIP 106301 / E264): surA (Q2T116), tig (Q2SWQ8)
- Burkholderia vietnamiensis (strain G4 / LMG 22486) (Burkholderia cepacia (strain R1808)): tig (A4JF06)
- Caenorhabditis briggsae: cyn-9 (A8X8D0)
- Caenorhabditis elegans: cyn-10 (P52017), cyn-11 (P52018), cyn-1 (P52009), cyn-2 (P52010), cyn-3 (P52011), cyn-5 (P52013), cyn-6 (P52014), cyn-7 (P52015), cyn-8 (P52016), cyn-9 (Q09637), cyn-4 (P52012), sig-7 (G5EEW6)
- Caldanaerobacter subterraneus subsp. tengcongensis (strain DSM 15242 / JCM 11007 / NBRC 100824 / MB4) (Thermoanaerobacter tengcongensis): prsA (Q8R760), tig (Q8RC26)
- Caldicellulosiruptor bescii (strain ATCC BAA-1888 / DSM 6725 / KCTC 15123 / Z-1320) (Anaerocellum thermophilum): tig (B9MQ31)
- Caldicellulosiruptor saccharolyticus (strain ATCC 43494 / DSM 8903 / Tp8T 6331): tig (A4XHV9)
- Calliphora vicina (Blue blowfly) (Calliphora erythrocephala): NINAA (P28517)
- Campylobacter concisus (strain 13826): tig (A7ZB34)
- Campylobacter curvus (strain 525.92): tig (A7GW44)
- Campylobacter fetus subsp. fetus (strain 82-40): tig (A0RRI0)
- Campylobacter hominis (strain ATCC BAA-381 / DSM 21671 / CCUG 45161 / LMG 19568 / NCTC 13146 / CH001A): tig (A7HZE7)
- Campylobacter jejuni (strain RM1221): tig (Q5HWX5)
- Campylobacter jejuni subsp. jejuni serotype O:2 (strain ATCC 700819 / NCTC 11168): cbf2 (Q0PAS1), tig (Q46108)
- Campylobacter jejuni subsp. jejuni serotype O:23/36 (strain 81-176): cbf2 (A1VYV6), tig (A1VXS1)
- Campylobacter jejuni subsp. jejuni serotype O:6 (strain 81116 / NCTC 11828): tig (A8FJZ4)
- Campylobacter lari (strain RM2100 / D67 / ATCC BAA-1060): tig (B9KDZ7)
- Candida albicans (strain SC5314 / ATCC MYA-2876) (Yeast): FPR3 (Q59VR3), RBP1 (P28870), CYP1 (P22011), CPR6 (Q5ACI8), RRD1 (Q5ADP9), RRD2 (Q59ST6)
- Candida glabrata (strain ATCC 2001 / BCRC 20586 / JCM 3761 / NBRC 0622 / NRRL Y-65 / CBS 138) (Yeast) (Nakaseomyces glabratus): FPR2 (Q6FSC1), FPR3 (Q6FKH7), FPR4 (Q6FK71), FPR1 (Q6FMA3), CPR6 (Q6FNU6), RRD1 (Q6FRQ9), RRD2 (Q6FK00)
- Carboxydothermus hydrogenoformans (strain ATCC BAA-161 / DSM 6008 / Z-2901): tig (Q3AF97)
- Catharanthus roseus (Madagascar periwinkle) (Vinca rosea): PCKR1 (Q39613)
- Caulobacter vibrioides (strain ATCC 19089 / CIP 103742 / CB 15) (Caulobacter crescentus): tig (P0CAX0)
- Caulobacter vibrioides (strain NA1000 / CB15N) (Caulobacter crescentus): tig (B8GX17)
- Cellvibrio japonicus (strain Ueda107) (Pseudomonas fluorescens subsp. cellulosa): tig (B3PHK7)
- Cereibacter sphaeroides (strain ATCC 17023 / DSM 158 / JCM 6121 / CCUG 31486 / LMG 2827 / NBRC 12203 / NCIMB 8253 / ATH 2.4.1.) (Rhodobacter sphaeroides): tig (Q3J1L8)
- Cereibacter sphaeroides (strain ATCC 17025 / ATH 2.4.3) (Rhodobacter sphaeroides): tig (A4WS82)
- Cereibacter sphaeroides (strain ATCC 17029 / ATH 2.4.9) (Rhodobacter sphaeroides): tig (A3PKL8)
- Cereibacter sphaeroides (strain KD131 / KCTC 12085) (Rhodobacter sphaeroides): tig (B9KJP3)
- Chelativorans sp. (strain BNC1): tig (Q11HE1)
- Chlamydia abortus (strain DSM 27085 / S26/3) (Chlamydophila abortus): tig (Q5L4W8)
- Chlamydia muridarum (strain MoPn / Nigg): mip (Q9PJK1), tig (Q9PLL9)
- Chlamydia pneumoniae (Chlamydophila pneumoniae): mip (Q9Z7P3), tig (Q9Z758)
- Chlamydia trachomatis serovar A (strain ATCC VR-571B / DSM 19440 / HAR-13): tig (Q3KKY7)
- Chlamydia trachomatis serovar D (strain ATCC VR-885 / DSM 19411 / UW-3/Cx): mip (P26623), tig (O84713)
- Chlamydia trachomatis serovar L2 (strain ATCC VR-902B / DSM 19102 / 434/Bu): tig (B0B8T3)
- Chlamydia trachomatis serovar L2b (strain UCH-1/proctitis): tig (B0BAG2)
- Chlorobaculum parvum (strain DSM 263 / NCIMB 8327) (Chlorobium vibrioforme subsp. thiosulfatophilum): tig (B3QQT5)
- Chlorobaculum tepidum (strain ATCC 49652 / DSM 12025 / NBRC 103806 / TLS) (Chlorobium tepidum): tig (Q8KB57)
- Chlorobium chlorochromatii (strain CaD3): tig (Q3AU11)
- Chlorobium limicola (strain DSM 245 / NBRC 103803 / 6330): tig (B3EGP8)
- Chlorobium phaeobacteroides (strain BS1): tig (B3ENK5)
- Chlorobium phaeobacteroides (strain DSM 266 / SMG 266 / 2430): tig (A1BIQ7)
- Chlorocebus aethiops (Green monkey) (Cercopithecus aethiops): FKBP5 (Q95L05), PPIA (P62938)
- Chloroherpeton thalassium (strain ATCC 35110 / GB-78): tig (B3QXY8)
- Chromobacterium violaceum (strain ATCC 12472 / DSM 30191 / JCM 1249 / CCUG 213 / NBRC 12614 / NCIMB 9131 / NCTC 9757 / MK): surA (Q7NQB0), tig (Q7NUY8)
- Chromohalobacter israelensis (strain ATCC BAA-138 / DSM 3043 / CIP 106854 / NCIMB 13768 / 1H11) (Chromohalobacter salexigens): surA (Q1QZ33), tig (Q1QVW0)
- Citrifermentans bemidjiense (strain ATCC BAA-1014 / DSM 16622 / JCM 12645 / Bem) (Geobacter bemidjiensis): tig (B5EI26)
- Citrobacter koseri (strain ATCC BAA-895 / CDC 4225-83 / SGSC4696): tig (A8AK17)
- Clavibacter michiganensis subsp. michiganensis (strain NCPPB 382): tig (A5CR04)
- Clavibacter sepedonicus (Clavibacter michiganensis subsp. sepedonicus): tig (B0RAS0)
- Clostridioides difficile (strain 630) (Peptoclostridium difficile): tig (Q180E9)
- Clostridium acetobutylicum (strain ATCC 824 / DSM 792 / JCM 1419 / IAM 19013 / LMG 5710 / NBRC 13948 / NRRL B-527 / VKM B-1787 / 2291 / W): prsA (Q97E99), tig (Q97FT6)
- Clostridium beijerinckii (strain ATCC 51743 / NCIMB 8052) (Clostridium acetobutylicum): tig (A6LT26)
- Clostridium botulinum (strain 657 / Type Ba4): prsA (C3KW94), tig (C3KU78)
- Clostridium botulinum (strain ATCC 19397 / Type A): prsA (A7FPK5), tig (A7FYI3)
- Clostridium botulinum (strain Alaska E43 / Type E3): tig (B2UX14)
- Clostridium botulinum (strain Eklund 17B / Type B): tig (B2TPC0)
- Clostridium botulinum (strain Hall / ATCC 3502 / NCTC 13319 / Type A): prsA (A5I7R3), tig (A5I6W2)
- Clostridium botulinum (strain Kyoto / Type A2): prsA (C1FNE4), tig (C1FLA7)
- Clostridium botulinum (strain Langeland / NCTC 10281 / Type F): prsA (A7GJD2), tig (A7GIH3)
- Clostridium botulinum (strain Loch Maree / Type A3): prsA (B1KTE0), tig (B1L1D8)
- Clostridium botulinum (strain Okra / Type B1): prsA (B1IGZ5), tig (B1IND8)
- Clostridium kluyveri (strain ATCC 8527 / DSM 555 / NBRC 12016 / NCIMB 10680 / K1): prsA (A5N4J2), tig (A5N2K9)
- Clostridium kluyveri (strain NBRC 12016): prsA (B9DY54), tig (B9E686)
- Clostridium novyi (strain NT): tig (A0Q2L2)
- Clostridium perfringens (strain 13 / Type A): prsA (Q8XHK0), tig (Q8XKK0)
- Clostridium perfringens (strain ATCC 13124 / DSM 756 / JCM 1290 / NCIMB 6125 / NCTC 8237 / Type A): prsA (Q0TMG9), tig (Q0TQK1)
- Clostridium perfringens (strain SM101 / Type A): prsA (Q0SQ68), tig (Q0ST52)
- Clostridium tetani (strain Massachusetts / E88): prsA (Q899I2), tig (Q891J6)
- Colwellia psychrerythraea (strain 34H / ATCC BAA-681) (Vibrio psychroerythus): surA (Q47VK0), tig (Q47XL7)
- Corynebacterium aurimucosum (strain ATCC 700975 / DSM 44827 / CIP 107346 / CN-1) (Corynebacterium nigricans): tig (C3PI36)
- Corynebacterium diphtheriae (strain ATCC 700971 / NCTC 13129 / Biotype gravis): tig (Q6NFU3)
- Corynebacterium efficiens (strain DSM 44549 / YS-314 / AJ 12310 / JCM 11189 / NBRC 100395): tig (Q8FN35)
- Corynebacterium glutamicum (strain ATCC 13032 / DSM 20300 / JCM 1318 / BCRC 11384 / CCUG 27702 / LMG 3730 / NBRC 12168 / NCIMB 10025 / NRRL B-2784 / 534): Cgl0830 (P42458), tig (Q8NMZ9)
- Corynebacterium glutamicum (strain R): tig (A4QGE8)
- Corynebacterium jeikeium (strain K411): tig (Q4JWV5)
- Corynebacterium kroppenstedtii (strain DSM 44385 / JCM 11950 / CIP 105744 / CCUG 35717): tig (C4LJV9)
- Coxiella burnetii (strain CbuG_Q212) (Coxiella burnetii (strain Q212)): tig (B6J0W1)
- Coxiella burnetii (strain CbuK_Q154) (Coxiella burnetii (strain Q154)): tig (B6J8W5)
- Coxiella burnetii (strain RSA 493 / Nine Mile phase I): mip (P51752), tig (Q83DJ3)
- Cricetulus griseus (Chinese hamster) (Cricetulus barabensis griseus): PPIA (P14851)
- Cronobacter sakazakii (strain ATCC BAA-894) (Enterobacter sakazakii): tig (A7MFI9)
- Cryptococcus deneoformans (strain B-3501A) (Cryptococcus neoformans var. neoformans serotype D): CWC27 (P0CP93), FPR2 (P0CP97), FPR4 (P0CP99), FPR1 (P0CP95), CPR2 (P0CP79), CPR6 (P0CP81), CYP3 (P0CP83), CYP1 (P0CP85), CYP8 (P0CP91), CYP10 (P0CP87), CYP6 (P0CP89), RRD1 (P0CQ01), RRD2 (P0CQ03)
- Cryptococcus deneoformans (strain JEC21 / ATCC MYA-565) (Cryptococcus neoformans var. neoformans serotype D): CWC27 (P0CP92), FPR2 (P0CP96), FPR4 (P0CP98), FPR1 (P0CP94), CPR2 (P0CP78), CPR6 (P0CP80), CYP3 (P0CP82), CYP1 (P0CP84), CYP8 (P0CP90), CYP10 (P0CP86), CYP6 (P0CP88), RRD1 (P0CQ00), RRD2 (P0CQ02)
- Cryptococcus neoformans (strain H99 / ATCC 208821 / CBS 10515 / FGSC 9487) (Cryptococcus neoformans var. grubii serotype A): FRR1 (O94746)
- Cupriavidus metallidurans (strain ATCC 43123 / DSM 2839 / NBRC 102507 / CH34) (Ralstonia metallidurans): surA (Q1LRA3), tig (Q1LM61)
- Cupriavidus necator (strain ATCC 17699 / DSM 428 / KCTC 22496 / NCIMB 10442 / H16 / Stanier 337) (Ralstonia eutropha): tig (Q0KBK5)
- Cupriavidus pinatubonensis (strain JMP 134 / LMG 1197) (Cupriavidus necator (strain JMP 134)): surA (Q475Q3), tig (Q472D4)
- Cupriavidus taiwanensis (strain DSM 17343 / BCRC 17206 / CCUG 44338 / CIP 107171 / LMG 19424 / R1) (Ralstonia taiwanensis (strain LMG 19424)): tig (B3R4W0)
- Cutibacterium acnes (strain DSM 16379 / KPA171202) (Propionibacterium acnes): tig (Q6A7E7)
- Danio rerio (Zebrafish) (Brachydanio rerio): pin4 (Q503Y7)
- Debaryomyces hansenii (strain ATCC 36239 / CBS 767 / BCRC 21394 / JCM 1990 / NBRC 0083 / IGC 2968) (Yeast) (Torulaspora hansenii): CWC27 (Q6BWH6), FPR2 (Q6BP84), FPR3 (Q6BSE7), FPR1 (Q6BX45), CPR6 (Q6BXZ7), RRD1 (Q6BNW4), RRD2 (Q6BU97)
- Dechloromonas aromatica (strain RCB): surA (Q479U4), tig (Q47FB5)
- Dehalococcoides mccartyi (strain ATCC BAA-2100 / JCM 16839 / KCTC 5957 / BAV1): tig (A5FRE4)
- Dehalococcoides mccartyi (strain ATCC BAA-2266 / KCTC 15142 / 195) (Dehalococcoides ethenogenes (strain 195)): tig (Q3Z8J9)
- Dehalococcoides mccartyi (strain CBDB1): tig (Q3ZX83)
- Deinococcus deserti (strain DSM 17065 / CIP 109153 / LMG 22923 / VCD115): tig (C1D0N3)
- Deinococcus geothermalis (strain DSM 11300 / CIP 105573 / AG-3a): tig (Q1J199)
- Deinococcus radiodurans (strain ATCC 13939 / DSM 20539 / JCM 16871 / CCUG 27074 / LMG 4051 / NBRC 15346 / NCIMB 9279 / VKM B-1422 / R1): tig (Q9RT21)
- Delftia acidovorans (strain DSM 14801 / SPH-1): tig (A9C1U7)
- Desulfatibacillum aliphaticivorans: tig (B8FA61)
- Desulfitobacterium hafniense (strain Y51): tig1 (Q24SJ8), tig2 (Q24RN9)
- Desulforamulus reducens (strain ATCC BAA-1160 / DSM 100696 / MI-1) (Desulfotomaculum reducens): tig (A4J7M0)
- Desulforapulum autotrophicum (strain ATCC 43914 / DSM 3382 / VKM B-1955 / HRM2) (Desulfobacterium autotrophicum): tig (C0QGS9)
- Desulforudis audaxviator (strain MP104C): tig (B1I4R5)
- Desulfosudis oleivorans (strain DSM 6200 / JCM 39069 / Hxd3) (Desulfococcus oleovorans): tig (A8ZXB6)
- Desulfotalea psychrophila (strain LSv54 / DSM 12343): tig (Q6AK58)
- Desulfovibrio desulfuricans (strain ATCC 27774 / DSM 6949 / MB): tig (B8IYM1)
- Dichelobacter nodosus (strain VCS1703A): tig (A5EWF6)
- Dickeya dadantii (strain 3937) (Erwinia chrysanthemi (strain 3937)): rotA (O53021)
- Dictyostelium discoideum (Social amoeba): cypE (Q9NI62), fkbp1 (Q554J3), fkbp2 (Q54SR7), fkbp3 (Q54N80), fkbp4 (Q54NB6), fkbp5 (Q54G21), fkbp6 (Q54Y27), ppiA (Q54SM3), cypB (Q9TW32), cypD (Q9UA41), ppil3 (Q54E95), ppp2r4A (Q55CJ3), ppp2r4B (Q54WH6)
- Digitalis lanata (Grecian foxglove): PARV12.8 (Q9LEK8)
- Dinoroseobacter shibae (strain DSM 16493 / NCIMB 14021 / DFL 12): tig (A8LQQ9)
- Drosophila melanogaster (Fruit fly): ninaA (P15425), dod (P54353), Fkbp12 (P48375), Fkbp39 (P54397), Fkbp59 (Q9VL78), Cyp1 (P25007), cyp33 (Q9V3G3), Ptpa (Q9VQQ0)
- Echinococcus granulosus (Hydatid tapeworm): CYP-1 (P14088)
- Ectopseudomonas mendocina (strain ymp) (Pseudomonas mendocina): tig (A4XTZ4)
- Edwardsiella ictaluri (strain 93-146): tig (C5BCJ5)
- Ehrlichia canis (strain Jake): tig (Q3YSQ4)
- Ehrlichia chaffeensis (strain ATCC CRL-10679 / Arkansas): tig (Q2GFT7)
- Ehrlichia ruminantium (strain Gardel): tig (Q5FFG8)
- Ehrlichia ruminantium (strain Welgevonden): tig (Q5HBX6)
- Encephalitozoon cuniculi (strain GB-M1) (Microsporidian parasite): CPR1 (Q8SRE1), ECU06_0720 (Q8SVB5)
- Enterobacter sp. (strain 638): tig (A4W7A7)
- Enterococcus faecalis (strain ATCC 700802 / V583): prsA (Q837Y9), tig (Q837W3)
- Eremothecium gossypii (strain ATCC 10895 / CBS 109.51 / FGSC 9923 / NRRL Y-1056) (Yeast) (Ashbya gossypii): CWC27 (Q75A74), FPR3 (Q756V1), FPR1 (Q754K8), CPR6 (Q75A33), RRD1 (Q753L9), RRD2 (Q75BY1)
- Erwinia tasmaniensis (strain DSM 17950 / CFBP 7177 / CIP 109463 / NCPPB 4357 / Et1/99): tig (B2VHT7)
- Erythrobacter litoralis (strain HTCC2594): tig (Q2NDC7)
- Escherichia coli (strain 55989 / EAEC): tig (B7L673)
- Escherichia coli (strain ATCC 8739 / DSM 1576 / NBRC 3972 / NCIMB 8545 / WDCM 00012 / Crooks): tig (B1J012)
- Escherichia coli (strain K12 / DH10B): tig (B1XFM4)
- Escherichia coli (strain K12 / MC4100 / BW2952): tig (C4ZTJ3)
- Escherichia coli (strain K12): fkpA (P45523), fklB (P0A9L3), fkpB (P0AEM0), ppiA (P0AFL3), ppiB (P23869), ppiC (P0A9L5), slyD (P0A9K9), surA (P0ABZ6), tig (P0A850)
- Escherichia coli (strain SE11): tig (B6HZP3)
- Escherichia coli (strain SMS-3-5 / SECEC): tig (B1LJJ3)
- Escherichia coli (strain UTI89 / UPEC): surA (Q1RGE4), tig (Q1RFA0)
- Escherichia coli O127:H6 (strain E2348/69 / EPEC): tig (B7UJQ9)
- Escherichia coli O139:H28 (strain E24377A / ETEC): tig (A7ZIJ4)
- Escherichia coli O157:H7: fkpA (P65765), fkpB (P0AEM2), ppiA (P0AFL5), ppiC (P0A9L7), slyD (P0A9L1), surA (P0ABZ8), tig (P0A851)
- Escherichia coli O157:H7 (strain EC4115 / EHEC): tig (B5Z3U4)
- Escherichia coli O17:K52:H18 (strain UMN026 / ExPEC): tig (B7N8Z0)
- Escherichia coli O1:K1 / APEC: tig (A1A8A5)
- Escherichia coli O45:K1 (strain S88 / ExPEC): tig (B7MD95)
- Escherichia coli O6:H1 (strain CFT073 / ATCC 700928 / UPEC): fkpA (P65764), fkpB (P0AEM1), ppiA (P0AFL4), ppiC (P0A9L6), slyD (P0A9L0), surA (P0ABZ7), tig (Q8FKA7)
- Escherichia coli O6:K15:H31 (strain 536 / UPEC): tig (Q0TKK5)
- Escherichia coli O7:K1 (strain IAI39 / ExPEC): tig (B7NJ58)
- Escherichia coli O8 (strain IAI1): tig (B7M3S9)
- Escherichia coli O81 (strain ED1a): tig (B7MQF2)
- Escherichia coli O9:H4 (strain HS): tig (A7ZX94)
- Escherichia fergusonii (strain ATCC 35469 / DSM 13698 / CCUG 18766 / IAM 14443 / JCM 21226 / LMG 7866 / NBRC 102419 / NCTC 12128 / CDC 0568-73): tig (B7LME3)
- Exiguobacterium artemiae (strain DSM 17290 / CCUG 55495 / CIP 109462 / JCM 13490 / 255-15) (Exiguobacterium sibiricum): prsA (B1YK87), tig (B1YJW1)
- Exiguobacterium sp. (strain ATCC BAA-1283 / AT1b): tig (C4L4J0)
- Felis catus (Cat) (Felis silvestris catus): PPIA (Q8HXS3)
- Finegoldia magna (strain ATCC 29328 / DSM 20472 / WAL 2508) (Peptostreptococcus magnus): tig (B0S2N7)
- Francisella philomiragia subsp. philomiragia (strain ATCC 25017 / CCUG 19701 / FSC 153 / O#319-036): tig (B0TZA4)
- Francisella tularensis subsp. holarctica (strain FTNF002-00 / FTA): tig (A7NBR5)
- Francisella tularensis subsp. holarctica (strain LVS): tig (Q2A3U2)
- Francisella tularensis subsp. holarctica (strain OSU18): tig (Q0BM93)
- Francisella tularensis subsp. mediasiatica (strain FSC147): tig (B2SG17)
- Francisella tularensis subsp. novicida (strain ATCC 15482 / CCUG 33449 / U112): tig (A0Q6T0)
- Francisella tularensis subsp. tularensis (strain FSC 198): tig (Q14IK0)
- Francisella tularensis subsp. tularensis (strain SCHU S4 / Schu 4): tig (Q5NH48)
- Francisella tularensis subsp. tularensis (strain WY96-3418): tig (A4IYB7)
- Frankia alni (strain DSM 45986 / CECT 9034 / ACN14a): tig (Q0RPH4)
- Frankia casuarinae (strain DSM 45818 / CECT 9043 / HFP020203 / CcI3): tig (Q2JDR0)
- Fusobacterium nucleatum subsp. nucleatum (strain ATCC 25586 / DSM 15643 / BCRC 10681 / CIP 101130 / JCM 8532 / KCTC 2640 / LMG 13131 / VPI 4355): tig (Q8R5Z2)
- Gallus gallus (Chicken): PPIB (P24367), PPIL3 (Q5ZLV2)
- Geobacillus kaustophilus (strain HTA426): prsA (Q5L289), tig (Q5KWJ8)
- Geobacillus sp. (strain WCH70): prsA (C5D6L9), tig (C5D5L5)
- Geobacillus thermodenitrificans (strain NG80-2): prsA (A4IKU2), tig (A4IRH3)
- Geobacter metallireducens (strain ATCC 53774 / DSM 7210 / GS-15): tig (Q39UH1)
- Geobacter sp. (strain M21): tig (C6E2T1)
- Geobacter sulfurreducens (strain ATCC 51573 / DSM 12127 / PCA): tig (Q74C81)
- Geotalea daltonii (strain DSM 22248 / JCM 15807 / FRC-32) (Geobacter daltonii): tig (B9M0Y0)
- Geotalea uraniireducens (strain Rf4) (Geobacter uraniireducens): tig (A5GF99)
- Gibberella zeae (strain ATCC MYA-4620 / CBS 123657 / FGSC 9075 / NRRL 31084 / PH-1) (Wheat head blight fungus) (Fusarium graminearum): CWC27 (Q4IPB3), FPR2 (Q4IN00), FPR4 (Q4INZ9), FPR1 (Q4HZB8), PIN4 (Q4I665), CPR2 (Q4I5R9), CPR6 (Q4HXF6), CYP3 (Q4IPH4), CYP1 (Q4I1Y1), CYP8 (Q4IBK5), CYP10 (Q4IPB8), CYP6 (Q4IE79), RRD1 (Q4I0M9), RRD2 (Q4INW6)
- Gillisella ampelina (strain ATCC BAA-846 / DSM 112012 / S4) (Agrobacterium vitis): tig (B9JWZ2)
- Glaesserella parasuis serovar 5 (strain SH0165) (Haemophilus parasuis): tig (B8F6T9)
- Gloeobacter violaceus (strain ATCC 29082 / PCC 7421): tig (Q7NDP0)
- Gluconacetobacter diazotrophicus (strain ATCC 49037 / DSM 5601 / CCUG 37298 / CIP 103539 / LMG 7603 / PAl5): tig (A9HRV7)
- Gluconobacter oxydans (strain 621H) (Gluconobacter suboxydans): tig (Q5FUR2)
- Glycine max (Soybean) (Glycine hispida): Cyp1 (Q8W171), CYP2 (A0A0R0H9T5)
- Gorilla gorilla gorilla (Western lowland gorilla): PPIA (Q0ZQL0)
- Granulibacter bethesdensis (strain ATCC BAA-1260 / CGDNIH1): tig (Q0BSJ5)
- Haemonchus contortus (Barber pole worm): Q4G338
- Haemophilus ducreyi (strain 35000HP / ATCC 700724): tig (Q7VN98)
- Haemophilus influenzae (strain 86-028NP): tig (Q4QMK6)
- Haemophilus influenzae (strain ATCC 51907 / DSM 11121 / KW20 / Rd): HI_0574 (P44760), ppiB (P44499), slyD (P44830), surA (P44721), tig (P44837)
- Haemophilus influenzae (strain PittEE): tig (A5UE12)
- Haemophilus influenzae (strain PittGG): tig (A5UHJ5)
- Hahella chejuensis (strain KCTC 2396): surA (Q2S9C1), tig (Q2SK37)
- Halalkalibacterium halodurans (strain ATCC BAA-125 / DSM 18197 / FERM 7344 / JCM 9153 / C-125) (Bacillus halodurans): prsA (Q9KDN4), tig (Q9K8F3)
- Halorhodospira halophila (strain DSM 244 / SL1) (Ectothiorhodospira halophila (strain DSM 244 / SL1)): tig (A1WUM8)
- Halothermothrix orenii (strain H 168 / OCM 544 / DSM 9562): tig (B8CY75)
- Hamiltonella defensa subsp. Acyrthosiphon pisum (strain 5AT): tig (C4K4P3)
- Helicobacter acinonychis (strain Sheeba): tig (Q17XD2)
- Helicobacter hepaticus (strain ATCC 51449 / 3B1): tig (Q7VIN8)
- Helicobacter pylori (strain ATCC 700392 / 26695) (Campylobacter pylori): ppiA (O25982), slyD (O25748), tig (P56420), HP_0175 (P56112)
- Helicobacter pylori (strain DSM 105292 / G27): tig (B5Z7F7)
- Helicobacter pylori (strain HPAG1): tig (Q1CT75)
- Helicobacter pylori (strain J99 / ATCC 700824) (Campylobacter pylori J99): ppiA (Q9ZJH5), slyD (Q9ZK89), tig (Q9ZL49), jhp_0161 (Q9ZMQ7)
- Helicobacter pylori (strain P12): tig (B6JM26)
- Helicobacter pylori (strain Shi470): tig (B2UT36)
- Hemicentrotus pulcherrimus (Sea urchin) (Strongylocentrotus pulcherrimus): P91791
- Herminiimonas arsenicoxydans: tig (A4G5X2)
- Herpetosiphon aurantiacus (strain ATCC 23779 / DSM 785 / 114-95): tig (A9AUT1)
- Histophilus somni (strain 129Pt) (Haemophilus somnus): tig (Q0I4F2)
- Histophilus somni (strain 2336) (Haemophilus somnus): tig (B0UW21)
- Homo sapiens (Human): FKBP10 (Q96AY3), FKBP11 (Q9NYL4), FKBP14 (Q9NWM8), FKBP1A (P62942), FKBP1B (P68106), FKBP1C (Q5VVH2), FKBP2 (P26885), FKBP3 (Q00688), FKBP4 (Q02790), FKBP5 (Q13451), FKBP7 (Q9Y680), FKBP8 (Q14318), FKBP9 (O95302), NKTR (P30414), PPIAL4A (Q9Y536), PPIAL4C (A0A0B4J2A2), PPIAL4D (F5H284), PPIAL4E (A0A075B759), PPIAL4F (P0DN26), PPIAL4G (P0DN37), PPIAL4H (A0A075B767), PIN1 (Q13526), PIN4 (Q9Y237), PPIA (P62937), PPIB (P23284), PPIC (P45877), PPID (Q08752), PPIE (Q9UNP9), PPIF (P30405), PPIG (Q13427), PPIH (O43447), PPIL1 (Q9Y3C6), PPIL3 (Q9H2H8), PPIL4 (Q8WUA2), PPWD1 (Q96BP3), PTPA (Q15257)
- Hydrogenovibrio crunogenus (strain DSM 25203 / XCL-2) (Thiomicrospira crunogena): surA (Q31F26), tig (Q31GF2)
- Hylobates lar (Lar gibbon) (White-handed gibbon): PPIA (Q0ZQK8)
- Hyphomonas neptunium (strain ATCC 15444): tig (Q0C0H6)
- Idiomarina loihiensis (strain ATCC BAA-735 / DSM 15497 / L2-TR): surA (Q5QVN9), tig (Q5QXN7)
- Jannaschia sp. (strain CCS1): tig (Q28RY2)
- Janthinobacterium sp. (strain Marseille) (Minibacterium massiliensis): tig (A6SY73)
- Kineococcus radiotolerans (strain ATCC BAA-149 / DSM 14245 / SRS30216): tig (A6WDU2)
- Klebsiella oxytoca: nifM (P0A3Z0)
- Klebsiella pneumoniae: nifM (P0A3Y9)
- Klebsiella pneumoniae subsp. pneumoniae (strain ATCC 700721 / MGH 78578): tig (A6T5H9)
- Klebsiella variicola (strain 342) (Klebsiella pneumoniae): tig (B5Y0U3)
- Kluyveromyces lactis (strain ATCC 8585 / CBS 2359 / DSM 70799 / NBRC 1267 / NRRL Y-1140 / WM37) (Yeast) (Candida sphaerica): FPR2 (Q6CUZ8), FPR3 (Q6CWE8), FPR1 (Q6CX30), CPR6 (Q6CL78), RRD1 (Q6CYH1), RRD2 (Q6CKF0)
- Kocuria rhizophila (strain ATCC 9341 / DSM 348 / NBRC 103217 / DC2201): tig (B2GGB4)
- Koribacter versatilis (strain Ellin345): tig (Q1IRD7)
- Kosmotoga olearia (strain ATCC BAA-1733 / DSM 21960 / TBF 19.5.1): tig (C5CGV0)
- Lachnoclostridium phytofermentans (strain ATCC 700394 / DSM 18823 / ISDg) (Clostridium phytofermentans): tig (A9KSW9)
- Lacticaseibacillus casei (strain BL23) (Lactobacillus casei): tig (B3WE40)
- Lacticaseibacillus paracasei (Lactobacillus paracasei): prsA (Q02473)
- Lacticaseibacillus paracasei (strain ATCC 334 / BCRC 17002 / CCUG 31169 / CIP 107868 / KCTC 3260 / NRRL B-441) (Lactobacillus paracasei): tig (Q039K4)
- Lactiplantibacillus plantarum (strain ATCC BAA-793 / NCIMB 8826 / WCFS1) (Lactobacillus plantarum): prsA1 (Q88X05), prsA2 (Q88T16), tig (Q88VE1)
- Lactobacillus acidophilus (strain ATCC 700396 / NCK56 / N2 / NCFM): tig (Q5FKR7)
- Lactobacillus delbrueckii subsp. bulgaricus (strain ATCC 11842 / DSM 20081 / BCRC 10696 / JCM 1002 / NBRC 13953 / NCIMB 11778 / NCTC 12712 / WDCM 00102 / Lb 14): tig (Q1GAP9)
- Lactobacillus delbrueckii subsp. bulgaricus (strain ATCC BAA-365 / Lb-18): tig (Q04B36)
- Lactobacillus gasseri (strain ATCC 33323 / DSM 20243 / BCRC 14619 / CIP 102991 / JCM 1131 / KCTC 3163 / NCIMB 11718 / NCTC 13722 / AM63): tig (Q042T6)
- Lactobacillus helveticus (strain DPC 4571): tig (A8YUS3)
- Lactobacillus johnsonii (strain CNCM I-12250 / La1 / NCC 533): prsA1 (P60750), prsA2 (P60810)
- Lactococcus lactis subsp. cremoris (Streptococcus cremoris): prsA (P0C2B5)
- Lactococcus lactis subsp. cremoris (strain MG1363): tig (A2RIM8)
- Lactococcus lactis subsp. cremoris (strain SK11): prsA (Q02VE3), tig (Q031H9)
- Lactococcus lactis subsp. lactis (strain IL1403) (Streptococcus lactis): prsA (Q9CEV9), tig (Q9CI15)
- Laribacter hongkongensis (strain HLHK9): tig (C1D538)
- Latilactobacillus sakei subsp. sakei (strain 23K) (Lactobacillus sakei subsp. sakei): prsA (Q38XZ9), tig (Q38WR8)
- Lawsonia intracellularis (strain PHE/MN1-00): tig (Q1MQ80)
- Legionella longbeachae: mip (P53605)
- Legionella micdadei (Tatlockia micdadei): mip (P31106)
- Legionella pneumophila: mip (Q70YI1)
- Legionella pneumophila (strain Corby): mip (A5IGB8), tig (A5ID18)
- Legionella pneumophila (strain Lens): surA (Q5WZN0), tig (Q5WVI9)
- Legionella pneumophila (strain Paris): surA (Q5X877), tig (Q5X450)
- Legionella pneumophila subsp. pneumophila (strain Philadelphia 1 / ATCC 33152 / DSM 7513): mip (Q5ZXE0), surA (Q5ZYR3), tig (Q5ZUD8)
- Leifsonia xyli subsp. xyli (strain CTCB07): tig (Q6AG00)
- Leptospira borgpetersenii serovar Hardjo-bovis (strain JB197): tig (Q04TR5)
- Leptospira borgpetersenii serovar Hardjo-bovis (strain L550): tig (Q052U7)
- Leptospira interrogans serogroup Icterohaemorrhagiae serovar Lai (strain 56601): tig (Q8F351)
- Leptospira interrogans serogroup Icterohaemorrhagiae serovar copenhageni (strain Fiocruz L1-130): tig (Q72SG7)
- Leptothrix cholodnii (strain ATCC 51168 / LMG 8142 / SP-6) (Leptothrix discophora (strain SP-6)): tig (B1Y6H4)
- Leuconostoc citreum (strain KM20): tig (B1MXT7)
- Leuconostoc mesenteroides subsp. mesenteroides (strain ATCC 8293 / DSM 20343 / BCRC 11652 / CCM 1803 / JCM 6124 / NCDO 523 / NBRC 100496 / NCIMB 8023 / NCTC 12954 / NRRL B-1118 / 37Y): tig (Q03W08)
- Levilactobacillus brevis (strain ATCC 367 / BCRC 12310 / CIP 105137 / JCM 1170 / LMG 11437 / NCIMB 947 / NCTC 947) (Lactobacillus brevis): prsA (Q03QE1), tig (Q03QN6)
- Ligilactobacillus salivarius (strain UCC118) (Lactobacillus salivarius): prsA (Q1WUQ1), tig (Q1WU82)
- Limosilactobacillus fermentum (strain NBRC 3956 / LMG 18251) (Lactobacillus fermentum): tig (B2GBC3)

This is EC 5.2.1.8, peptidylprolyl isomerase.
Other names: cyclophilin; peptidylprolyl cis-trans isomerase; peptidyl-prolyl cis-trans isomerase; PPIase; rotamase
Class: Isomerases (EC 5.-.-.-) > Cis-trans-isomerases (EC 5.2.-.-) > Cis-trans isomerases (EC 5.2.1.-)
Comments:
- The first type of this enzyme found proved to be the protein cyclophilin, which binds the immunosuppressant cyclosporin A.
- Other distinct families of the enzyme exist, one being FK-506 binding proteins (FKBP) and another that includes parvulin from Escherichia coli.
- The three families are structurally unrelated and can be distinguished by being inhibited by cyclosporin A, FK-506 and 5-hydroxy-1,4-naphthoquinone, respectively. (part 1 of 2)
